Protein: Cacnb2 (calcium voltage-gated channel auxiliary subunit beta 2)
Species: Rattus norvegicus
Database: PhosphoSitePlus regulatory sites
Protein type: Channel, calcium
UniProt: Q8VGC3

Modified sites with a known effect (5):
- T498 phosphorylation: RGLSRQEtFDSETQE | function: molecular association, regulation; phosphorylation | protein binding: CAMK2A (induced) | note: enhances phosphorylation of CACNB2 | PMID 19840220
- S529 phosphorylation: KKSQHRSsSATHQNH | function: activity, induced | PMID 10567342
- S530 phosphorylation: KSQHRSSsATHQNHR | function: activity, induced | PMID 10567342
- T549 phosphorylation: RGLSRQEtFDSETQE | function: activity, induced | note: increases the probability of channel being open (facilitation) | PMID 16949361
- S625 phosphorylation: KQRSRHKsKDRYCDK | function: intracellular localization | PMID 15311280
